carbidopa, levodopa drug combination
Rattus norvegicus, Comparative Toxicogenomics Database, MeSH C009265

Interactions in context:
- carbidopa, levodopa drug combination inhibits the reaction [Rotenone results in increased activity of CASP3 protein] (PMID 34042043)
- carbidopa, levodopa drug combination inhibits the reaction [Rotenone results in increased expression of IL6 protein] (PMID 34042043)

Effects on cell and tissue processes:
- carbidopa, levodopa drug combination inhibits the reaction [[Rotenone affects detection of oxidative stress] which results in decreased abundance of Glutathione], in Brain (PMID 34042043)
- carbidopa, levodopa drug combination inhibits the reaction [[Rotenone affects detection of oxidative stress] which results in decreased superoxide dismutase activity], in Brain (PMID 34042043)
- carbidopa, levodopa drug combination inhibits the reaction [[Rotenone affects detection of oxidative stress] which results in increased abundance of Malondialdehyde], in Brain (PMID 34042043)
- carbidopa, levodopa drug combination inhibits the reaction [[Rotenone affects detection of oxidative stress] which results in increased abundance of Nitric Oxide], in Brain (PMID 34042043)
- carbidopa, levodopa drug combination inhibits the reaction [Rotenone results in increased DNA catabolic process, endonucleolytic], in Brain (PMID 34042043)
- carbidopa, levodopa drug combination inhibits the reaction [[Rotenone affects dopamine metabolic process] which results in decreased abundance of Dopamine], in Brain (PMID 34042043)
- carbidopa, levodopa drug combination inhibits the reaction [Rotenone results in decreased lactate dehydrogenase activity], in Brain (PMID 34042043)
- carbidopa, levodopa drug combination inhibits the reaction [[Rotenone affects norepinephrine metabolic process] which results in decreased abundance of Norepinephrine], in Brain (PMID 34042043)
- carbidopa, levodopa drug combination inhibits the reaction [[Rotenone affects serotonin metabolic process] which results in decreased abundance of Serotonin], in Brain (PMID 34042043)
- carbidopa, levodopa drug combination inhibits the reaction [Rotenone results in decreased succinate dehydrogenase (ubiquinone) activity], in Brain (PMID 34042043)
- carbidopa, levodopa drug combination inhibits the reaction [Rotenone results in decreased superoxide dismutase activity], in Brain (PMID 34042043)
